Relations of Homo sapiens DUSP1 in Comparative Toxicogenomics Database, through Pathway Commons
Gene-to-gene relations here were derived automatically, often by joining two papers through a shared chemical. They need not mean that one gene acts on the other.

DUSP1 catalyses a step that precedes the step catalysed by ABCC4 [PMID 21911040, 22155354, 27659809]; APP [PMID 21911040, 28721267]; CGA [PMID 21251947, 21911040, 25016925]; CYP4A11 [PMID 21911040, 23747687]; EGFR [PMID 16213893, 21911040]; F2 [PMID 21911040, 26385185]; IL1B [PMID 11882577, 12681956, 15180920, 17605605, 21878375, 21911040 and 2 more]; IL4 [PMID 19767084, 21911040, 23688403]; PLA2G4A [PMID 20850495, 21911040]; PTGS2 [PMID 18187276, 20850495, 21911040, 21913898]; TNF [PMID 16784723, 17192516, 18549505, 21334316, 21911040, 32613688].
DUSP1 changes the state of ATF1 [PMID 12164941, 21911040]; ATF3 [PMID 21911040, 30409902]; BAX [PMID 21911040]; CASP3 [PMID 21911040, 25094029]; CASP9 [PMID 21911040, 25094029]; CCL2 [PMID 21911040, 21913898]; CCL3 [PMID 21911040, 21913898]; CCL4 [PMID 21911040, 21913898]; CREB1 [PMID 12164941, 21911040]; CXCL10 [PMID 21911040, 21913898]; CXCL8 [PMID 17709599, 18832182, 21533553, 21911040, 22171160, 23526216]; CYP19A1 [PMID 19001523, 20351196, 21911040, 30409902]; DDIT3 [PMID 17709599, 21911040]; EP300 [PMID 21911040, 30409902]; ESRRA [PMID 20351196, 21911040]; HIF1A [PMID 21911040, 30409902]; HPGD [PMID 21911040, 25526675]; IL12A [PMID 11369638, 21911040]; IL12B [PMID 11369638, 21911040]; IL13 [PMID 15788148, 21911040]; IL4 [PMID 15788148, 21911040]; IL5 [PMID 15788148, 21911040]; IL6 [PMID 15379866, 20388727, 21533553, 21803157, 21911040, 22171160]; JUN [PMID 20708668, 21911040]; MAPK14 [PMID 21911040].
DUSP1 changes the state of MAPK8 [PMID 21911040, 22171160]; MAPK9 [PMID 21911040]; MMP9 [PMID 19880272, 21911040]; NR2F2 [PMID 19001523, 21911040]; NR5A1 [PMID 19001523, 21911040]; PARP1 [PMID 19289254, 21911040]; PTGDR [PMID 9579725, 21911040, 27636113]; PTGER1 [PMID 20335389, 21911040]; PTGER2 [PMID 21911040, 27636113, 30102254]; PTGER3 [PMID 17242161, 21911040, 30102254]; PTGS2 [PMID 12164941, 21911040]; PTK2 [PMID 12837940, 16396944, 21911040]; SIRT1 [PMID 21911040, 30409902]; STAR [PMID 19001523, 21911040]; TNF [PMID 15379866, 20388727, 21803157, 21911040, 21913898, 25866079]; TP53 [PMID 18446786, 21911040]; VEGFA [PMID 18832182, 21911040]; WT1 [PMID 19001523, 21911040].
DUSP1 controls expression of PTGS2 [PMID 21911040]; SOD2 [PMID 24267255].
DUSP1 controls production of prostaglandin E2 [PMID 21911040].
DUSP1 has its expression controlled by BAG1 [PMID 20858459]; GPER1 [PMID 19153601]; IL1B; MIR337 [PMID 34697729]; NOG [PMID 27188386]; PRKCD [PMID 22171160]; SKP2 [PMID 34697729]; TP53 [PMID 12890671, 16966095].
DUSP1 has its state changed by AQP7 [PMID 11972053, 32406909]; AQP9 [PMID 11972053, 19341753, 32406909]; AS3MT [PMID 28537708, 32406909]; CTSL [PMID 23968587, 32406909]; GSTO1 [PMID 16930657, 32406909]; PNP [PMID 12928150, 19248796, 32406909]; SLCO1B1 [PMID 16479312, 32406909].
DUSP1 is affected by (+)-catechin [PMID 24763279, 35883890]; 1,4-phenylenediamine [PMID 16314067]; 1-chloro-2,4-dinitrobenzene [PMID 16314067]; 17beta-estradiol [PMID 14699072, 15598610, 17404688, 19153601, 19167446, 23183181 and 1 more]; 2,2',4,4'-Tetrabromodiphenyl ether [PMID 25305463, 25614096]; 2,3,7,8-tetrachlorodibenzodioxine [PMID 12377990, 21215274, 21354282, 21724226]; 2-methylcholine [PMID 21179406]; 2-palmitoylglycerol [PMID 37199045]; 2-tert-butylhydroquinone [PMID 30806763]; 5-azacytidine [PMID 20823114]; 8-Br-cAMP [PMID 22079614]; ADP [PMID 32941855]; ATP [PMID 32941855]; Arsenic [PMID 18039032, 19945496]; CGP 52608 [PMID 28238834]; Copper [PMID 20971185, 30911355]; Delta(9)-tetrahydrocannabinol [PMID 21542829, 29691375, 32103029]; Enterolactone [PMID 19167446]; Glucose [PMID 17178593, 32942007]; Glyphosate [PMID 31295307]; Lactic Acid [PMID 30851411]; Lithium [PMID 21092101]; Monobutylphthalate [PMID 34273429]; N(alpha)-methyl-L-tryptophan [PMID 31054353]; N-benzyloxycarbonyl-L-leucyl-L-leucyl-L-leucinal [PMID 34697729].
DUSP1 is affected by N-nitrosodimethylamine [PMID 17547211]; Resveratrol [PMID 19167446]; S-(1,2-dichlorovinyl)-L-cysteine [PMID 35811015]; Salmeterol xinafoate [PMID 15860753, 15862954]; Silver [PMID 26014281, 28959546]; T-2 toxin [PMID 34581912]; Triptolide [PMID 17507666]; Vincristine [PMID 23649840]; Zinc deficiency [PMID 18593933]; acrylamide [PMID 28959563, 32763439]; afimoxifene [PMID 19153601]; aflatoxin B1 [PMID 21641981, 27153756, 33354967]; all-trans-retinoic acid [PMID 16249480, 21934132]; alpha phellandrene [PMID 25075043]; amiodarone [PMID 19774075]; ampicillin [PMID 21632981]; anthraquinone [PMID 32941855]; antimony(0) [PMID 17547211]; antimycin A [PMID 33512557]; arsenite(3-) [PMID 11689710, 23974009, 32406909]; azathioprine [PMID 22623647]; bazedoxifene [PMID 19914376]; benzene [PMID 19162166]; benzo[a]pyrene [PMID 20064835, 20106945, 21569818, 21632981, 22316170, 26238291]; benzo[a]pyrene diol epoxide I [PMID 20018196].
DUSP1 is affected by bexarotene [PMID 16648578, 17178900]; bis(2-chloroethyl) sulfide [PMID 25102026]; bisphenol A [PMID 22576693, 25594700, 27685785, 29275510, 35192832]; cadmium atom [PMID 18573614, 21120746, 21172416, 21694771, 22562489, 31738976]; caesium-137 [PMID 32941855]; calcitriol [PMID 21592394]; cannabidiol [PMID 21542829, 33244087]; carbamazepine [PMID 24752500]; cerium trichloride [PMID 28954213]; chelator [PMID 30911355]; chlorobenzene [PMID 19800902]; chloropicrin [PMID 26352163]; chlorpromazine [PMID 15924885]; cinnamaldehyde [PMID 30806763]; cisplatin [PMID 21532991, 21858171, 27392435]; cobalt dichloride [PMID 11577072, 19376846, 24386269]; copper(II) chloride [PMID 17211630]; copper(II) sulfate [PMID 19549813, 19789285]; cortisol [PMID 21980503]; coumestrol [PMID 19167446]; crocidolite asbestos [PMID 17322281, 17507666, 18687144, 29523930]; curcumin [PMID 15713895]; cyclosporin A [PMID 20106945, 25562108]; cylindrospermopsin [PMID 24921660]; deoxynivalenol [PMID 15371230, 15681167, 20708668, 35307453].
DUSP1 is affected by dexamethasone [PMID 16144937, 22733784, 23183181, 25047013, 25851902, 34273429]; diallyl trisulfide [PMID 34995734]; diazinon [PMID 22964155]; diclofenac [PMID 24752500]; dieldrin [PMID 23041725, 31068361]; dimethylarsinous acid [PMID 19945496]; dioxygen [PMID 11577072, 24236059, 24267255, 26516004, 35883890]; dipotassium bis[mu-tartrato(4-)]diantimonate(2-) trihydrate [PMID 17547211]; diquat [PMID 21172416]; dorsomorphin [PMID 27188386]; erlotinib hydrochloride [PMID 27738319]; eugenol [PMID 30806763]; fluticasone [PMID 15860753, 15862954]; formaldehyde [PMID 20655997, 28937961]; genistein [PMID 16705744, 20884965, 26865667]; hydrogen peroxide [PMID 11689710, 18687144, 20044591, 23410634, 31521693]; indometacin [PMID 16984733]; iron dichloride [PMID 35984750]; leflunomide [PMID 28988120]; lipopolysaccharide [PMID 16880258, 35811015]; malathion [PMID 32069766]; menadione [PMID 23410634]; mercury dibromide [PMID 27188386]; methotrexate [PMID 19100307]; methyl methanesulfonate [PMID 23649840].
DUSP1 is affected by methylarsonous acid [PMID 19945496, 20886546, 22108045, 25177542]; methylisothiazolinone [PMID 30806763, 31629900]; methylmercury chloride [PMID 23179753, 23458150, 26272509, 28001369]; mifepristone [PMID 34273429]; naphthoquinone [PMID 23811387]; nickel dichloride [PMID 17547211]; nickel sulfate [PMID 16314067]; nitric oxide [PMID 9699677]; ozone [PMID 27206323, 35430440]; p-chloromercuribenzoic acid [PMID 27188386]; paracetamol [PMID 11264010, 17202762, 18544908, 20363829, 21420995, 29246445 and 1 more]; paraquat [PMID 12595580, 23315990, 28012437, 34097952]; perfluorooctane-1-sulfonic acid [PMID 27153767]; perfluorooctanoic acid [PMID 25868421]; phenobarbital [PMID 19159669, 19162173]; phenol [PMID 17547211]; phenylmercury acetate [PMID 26272509, 27188386]; phorbol 13-acetate 12-myristate [PMID 15860753, 20858459, 31068361]; picoxystrobin [PMID 33512557]; piroxicam [PMID 21858171]; poly(propyleneimine) analog [PMID 16308212]; polychlorobiphenyl [PMID 21334430]; progesterone [PMID 17404688, 21795739]; propanal [PMID 26079696]; quercetin [PMID 21565894, 21632981].
DUSP1 is affected by resorcinol [PMID 30806763]; sertraline [PMID 24865413]; sodium arsenite [PMID 12377979, 16014739, 16966095, 34032870, 36209798]; sodium dodecyl sulfate [PMID 30806763]; sulfur dioxide [PMID 32248990]; tamoxifen [PMID 14699072, 20937368]; temozolomide [PMID 31758290]; tert-butyl hydroperoxide [PMID 23410634]; testosterone [PMID 21592394]; thalidomide [PMID 20525221]; thapsigargin [PMID 29453283]; thimerosal [PMID 16870260]; torcetrapib [PMID 23228038]; trichostatin A [PMID 11689710, 21911040, 24935251, 26272509]; urethane [PMID 28818685]; valproic acid [PMID 23179753, 24383497, 25716160, 28001369, 29154799]; vanadyl sulfate [PMID 16330358]; vandetanib [PMID 16052530].
DUSP1 is in a complex with G3BP1; RORA.